Peripheral nervous system neuron development enabled by dpysl2b Drer
Organism: Danio rerio
Type: Gene Ontology causal activity model
Gene products: dpysl2b

Activities:
1. activity of dpysl2b [mutant phenotype: PMID 35861646]
   is causally upstream of or within peripheral nervous system neuron development [mutant phenotype: PMID 35861646]